Listeria monocytogenes 10403S: enzymatic reactions outside pathways, EC 2.3

Source: 10403s_RastCyc

Reactions:
- OPC6-3-ketoacyl-CoA + coenzyme A <=> acetyl-CoA + OPC4-CoA (EC 2.3.1.16; RXN-10700)
   enzyme: 3-ketoacyl-CoA thiolase (EC 2.3.1.16) @ Acetyl-CoA acetyltransferase (EC 2.3.1.9), encoded by LMRG_00866
- acetyl-CoA + dihydrolipoamide <=> coenzyme A + S-acetyldihydrolipoamide (EC 2.3.1.12; DIHYDLIPACETRANS-RXN)
   enzyme: Dihydrolipoamide acetyltransferase component of pyruvate dehydrogenase complex (EC 2.3.1.12), encoded by LMRG_00516
- putrescine + acetyl-CoA <=> H+ + N-acetylputrescine + coenzyme A (EC 2.3.1.57; RXN-0)
   enzyme: Diamine acetyltransferase (EC 2.3.1.57), encoded by LMRG_02203
   enzyme: Spermidine N1-acetyltransferase, encoded by speG (LMRG_02437)
- OPC4-3-ketoacyl-CoA + coenzyme A <=> acetyl-CoA + jasmonoyl-CoA (EC 2.3.1.16; RXN-10701)
   enzyme: 3-ketoacyl-CoA thiolase (EC 2.3.1.16) @ Acetyl-CoA acetyltransferase (EC 2.3.1.9), encoded by LMRG_00866
- an aliphatic α,ω-diamine + acetyl-CoA <=> Aliphatic-N-Acetyl-Diamines + coenzyme A + H+ (EC 2.3.1.57; DIAMACTRANS-RXN)
   enzyme: Spermidine N1-acetyltransferase, encoded by speG (LMRG_02437); evidence: computational
   enzyme: Diamine acetyltransferase (EC 2.3.1.57), encoded by LMRG_02203
- maltose + acetyl-CoA <=> acetylmaltose + coenzyme A (EC 2.3.1.79; MALTACETYLTRAN-RXN)
   enzyme: FIG001636: Maltose O-acetyltransferase (EC 2.3.1.79), encoded by LMRG_00351
- OPC8-3-ketoacyl-CoA + coenzyme A <=> acetyl-CoA + OPC6-CoA (EC 2.3.1.16; RXN-10699)
   enzyme: 3-ketoacyl-CoA thiolase (EC 2.3.1.16) @ Acetyl-CoA acetyltransferase (EC 2.3.1.9), encoded by LMRG_00866
- spermidine + acetyl-CoA <=> N1-acetylspermidine + H+ + coenzyme A (EC 2.3.1.57; RXN-9943)
   enzyme: Spermidine N1-acetyltransferase, encoded by speG (LMRG_02437); evidence: computational
   enzyme: Diamine acetyltransferase (EC 2.3.1.57), encoded by LMRG_02203
- spermine + acetyl-CoA <=> H+ + N1-acetylspermine + coenzyme A (EC 2.3.1.57; RXN-9939)
   enzyme: Diamine acetyltransferase (EC 2.3.1.57), encoded by LMRG_02203
   enzyme: Spermidine N1-acetyltransferase, encoded by speG (LMRG_02437)
- acetyl-CoA + spermidine <=> N1-acetylspermidine + H+ + coenzyme A (EC 2.3.1.57; SPERMACTRAN-RXN)
   enzyme: Diamine acetyltransferase (EC 2.3.1.57), encoded by LMRG_02203
   enzyme: Spermidine N1-acetyltransferase, encoded by speG (LMRG_02437); evidence: computational
- an L-1-phosphatidyl-glycerol + an L-lysyl-[tRNAlys] <=> 3-phosphatidyl-1'-(3'-O-L-lysyl)glycerol + a tRNAlys + H+ (EC 2.3.2.3; LYSYLTRANSFERASE-RXN)
   enzyme: Phosphatidylglycerol lysyltransferase, encoded by mprF (LMRG_02769); evidence: PMID 17042784
- a cis-delta5-C24:1-[acp] + a malonyl-[acp] <=> a cis-delta7-3-oxo-C26:1-[acp] + a holo-[acyl-carrier protein] + CO2 (EC 2.3.1.41; RXN1G-306)
   enzyme: 3-oxoacyl-[acyl-carrier-protein] synthase, KASII (EC 2.3.1.41), encoded by LMRG_01631
   enzyme: 3-oxoacyl-[acyl-carrier-protein] synthase, KASIII (EC 2.3.1.41), encoded by LMRG_01630
- a cis-delta7-C26:1-[acp] + a malonyl-[acp] <=> a cis-delta9-3-oxo-C28:1-[acp] + a holo-[acyl-carrier protein] + CO2 (EC 2.3.1.41; RXN1G-218)
   enzyme: 3-oxoacyl-[acyl-carrier-protein] synthase, KASIII (EC 2.3.1.41), encoded by LMRG_01630
   enzyme: 3-oxoacyl-[acyl-carrier-protein] synthase, KASII (EC 2.3.1.41), encoded by LMRG_01631
- a 1-acyl-sn-glycerol 3-phosphate + an acyl-[acyl-carrier protein] <=> a 1,2-diacyl-sn-glycerol 3-phosphate + a holo-[acyl-carrier protein] (EC 2.3.1.51; 1-ACYLGLYCEROL-3-P-ACYLTRANSFER-RXN)
   enzyme: 1-acyl-sn-glycerol-3-phosphate acyltransferase (EC 2.3.1.51), encoded by LMRG_01319
- an acetyl-[acp] + a malonyl-[acp] <=> a holo-[acyl-carrier protein] + an acetoacetyl-[acp] + CO2 (EC 2.3.1.41; 3-OXOACYL-ACP-SYNTH-BASE-RXN)
   enzyme: 3-oxoacyl-[acyl-carrier-protein] synthase, KASII (EC 2.3.1.41), encoded by LMRG_01631
   enzyme: 3-oxoacyl-[acyl-carrier-protein] synthase, KASIII (EC 2.3.1.41), encoded by LMRG_01630
- a cis-delta13-C32:1-[acp] + a malonyl-[acp] <=> a cis-delta15-3-oxo-C34:1-[acp] + a holo-[acyl-carrier protein] + CO2 (EC 2.3.1.41; RXN1G-324)
   enzyme: 3-oxoacyl-[acyl-carrier-protein] synthase, KASII (EC 2.3.1.41), encoded by LMRG_01631
   enzyme: 3-oxoacyl-[acyl-carrier-protein] synthase, KASIII (EC 2.3.1.41), encoded by LMRG_01630
- a cis-delta11-C30:1-[acp] + a malonyl-[acp] <=> a cis-delta13-3-oxo-C32:1-[acp] + a holo-[acyl-carrier protein] + CO2 (EC 2.3.1.41; RXN1G-236)
   enzyme: 3-oxoacyl-[acyl-carrier-protein] synthase, KASIII (EC 2.3.1.41), encoded by LMRG_01630
   enzyme: 3-oxoacyl-[acyl-carrier-protein] synthase, KASII (EC 2.3.1.41), encoded by LMRG_01631
- a cis-delta19-C38:1-[acp] + a malonyl-[acp] <=> a cis-delta21-3-oxo-C40:1-[acp] + a holo-[acyl-carrier protein] + CO2 (EC 2.3.1.41; RXN1G-132)
   enzyme: 3-oxoacyl-[acyl-carrier-protein] synthase, KASIII (EC 2.3.1.41), encoded by LMRG_01630
   enzyme: 3-oxoacyl-[acyl-carrier-protein] synthase, KASII (EC 2.3.1.41), encoded by LMRG_01631
- a hexanoyl-[acyl-carrier-protein] + malonyl-CoA + H+ <=> a 3-oxo-octanoyl-[acp] + CO2 + coenzyme A (EC 2.3.1.41; RXN-9650)
   enzyme: 3-oxoacyl-[acyl-carrier-protein] synthase, KASIII (EC 2.3.1.41), encoded by LMRG_01630
   enzyme: 3-oxoacyl-[acyl-carrier-protein] synthase, KASII (EC 2.3.1.41), encoded by LMRG_01631
- a cis-delta9-C28:1-[acp] + a malonyl-[acp] <=> a cis-delta11-3-oxo-C30:1-[acp] + a holo-[acyl-carrier protein] + CO2 (EC 2.3.1.41; RXN1G-138)
   enzyme: 3-oxoacyl-[acyl-carrier-protein] synthase, KASIII (EC 2.3.1.41), encoded by LMRG_01630
   enzyme: 3-oxoacyl-[acyl-carrier-protein] synthase, KASII (EC 2.3.1.41), encoded by LMRG_01631
- isovaleryl-CoA + an [apo BCAA dehydrogenase E2 protein] N6-dihydrolipoyl-L-lysine <=> a [apo BCAA dehydrogenase E2 protein] N6-S-[3-methylbutanoyl]dihydrolipoyl-L-lysine + coenzyme A (EC 2.3.1.168; ISOVALERYLCOA-DHLIPOAMIDE-RXN)
   enzyme: Dihydrolipoamide acyltransferase component of branched-chain alpha-keto acid dehydrogenase complex (EC 2.3.1.168), encoded by LMRG_00824
- a dodecanoyl-[acp] + malonyl-CoA + H+ <=> a 3-oxo-myristoyl-[acp] + CO2 + coenzyme A (EC 2.3.1.41; RXN-9653)
   enzyme: 3-oxoacyl-[acyl-carrier-protein] synthase, KASII (EC 2.3.1.41), encoded by LMRG_01631
   enzyme: 3-oxoacyl-[acyl-carrier-protein] synthase, KASIII (EC 2.3.1.41), encoded by LMRG_01630
- a myristoyl-[acp] + malonyl-CoA + H+ <=> a 3-oxo-palmitoyl-[acp] + CO2 + coenzyme A (EC 2.3.1.41; RXN-9654)
   enzyme: 3-oxoacyl-[acyl-carrier-protein] synthase, KASII (EC 2.3.1.41), encoded by LMRG_01631
   enzyme: 3-oxoacyl-[acyl-carrier-protein] synthase, KASIII (EC 2.3.1.41), encoded by LMRG_01630
- a cis-delta15-C34:1-[acp] + a malonyl-[acp] <=> a cis-delta17-3-oxo-C36:1-[acp] + a holo-[acyl-carrier protein] + CO2 (EC 2.3.1.41; RXN1G-840)
   enzyme: 3-oxoacyl-[acyl-carrier-protein] synthase, KASII (EC 2.3.1.41), encoded by LMRG_01631
   enzyme: 3-oxoacyl-[acyl-carrier-protein] synthase, KASIII (EC 2.3.1.41), encoded by LMRG_01630
- a holo-[acyl-carrier protein] + malonyl-CoA + H+ <=> coenzyme A + a malonyl-[acp] (EC 2.3.1.39; MALONYL-COA-ACP-TRANSACYL-RXN)
   enzyme: Malonyl CoA-acyl carrier protein transacylase (EC 2.3.1.39), encoded by LMRG_00955
- an acyl-[acyl-carrier protein] + a malonyl-[acp] <=> a 3-oxoacyl-[acp] + CO2 + a holo-[acyl-carrier protein] (EC 2.3.1.41; 2.3.1.41-RXN)
   enzyme: 3-oxoacyl-[acyl-carrier-protein] synthase, KASII (EC 2.3.1.41), encoded by LMRG_01631
   enzyme: 3-oxoacyl-[acyl-carrier-protein] synthase, KASIII (EC 2.3.1.41), encoded by LMRG_01630
- 2-methylbutanoyl-CoA + an [apo BCAA dehydrogenase E2 protein] N6-dihydrolipoyl-L-lysine <=> an [apo BCAA dehydrogenase E2 protein] N6-S-[2-methylbutanoyl]dihydrolipoyl-L-lysine + coenzyme A (EC 2.3.1.168; MBCOA-DHLIPOAMIDE-RXN)
   enzyme: Dihydrolipoamide acyltransferase component of branched-chain alpha-keto acid dehydrogenase complex (EC 2.3.1.168), encoded by LMRG_00824
- a decanoyl-[acp] + malonyl-CoA + H+ <=> a 3-oxo-dodecanoyl-[acp] + CO2 + coenzyme A (EC 2.3.1.41; RXN-9652)
   enzyme: 3-oxoacyl-[acyl-carrier-protein] synthase, KASIII (EC 2.3.1.41), encoded by LMRG_01630
   enzyme: 3-oxoacyl-[acyl-carrier-protein] synthase, KASII (EC 2.3.1.41), encoded by LMRG_01631
- a butyryl-[acp] + malonyl-CoA + H+ <=> a 3-oxo-hexanoyl-[acp] + CO2 + coenzyme A (EC 2.3.1.41; RXN-9648)
   enzyme: 3-oxoacyl-[acyl-carrier-protein] synthase, KASII (EC 2.3.1.41), encoded by LMRG_01631
   enzyme: 3-oxoacyl-[acyl-carrier-protein] synthase, KASIII (EC 2.3.1.41), encoded by LMRG_01630
- a cis-delta17-C36:1-[acp] + a malonyl-[acp] <=> a cis-delta19-3-oxo-C38:1-[acp] + a holo-[acyl-carrier protein] + CO2 (EC 2.3.1.41; RXN1G-1003)
   enzyme: 3-oxoacyl-[acyl-carrier-protein] synthase, KASIII (EC 2.3.1.41), encoded by LMRG_01630
   enzyme: 3-oxoacyl-[acyl-carrier-protein] synthase, KASII (EC 2.3.1.41), encoded by LMRG_01631
- a 2,3,4-saturated 2-lysophosphatidate + a 2,3,4-saturated fatty acyl-[acp] <=> a 2,3,4-saturated L-phosphatidate + a holo-[acyl-carrier protein] (EC 2.3.1.51; RXN0-5514)
   enzyme: 1-acyl-sn-glycerol-3-phosphate acyltransferase (EC 2.3.1.51), encoded by LMRG_01319
- an octanoyl-[acp] + malonyl-CoA + H+ <=> a 3-oxo-decanoyl-[acp] + CO2 + coenzyme A (EC 2.3.1.41; RXN-9651)
   enzyme: 3-oxoacyl-[acyl-carrier-protein] synthase, KASIII (EC 2.3.1.41), encoded by LMRG_01630
   enzyme: 3-oxoacyl-[acyl-carrier-protein] synthase, KASII (EC 2.3.1.41), encoded by LMRG_01631
- a cis-docos-3-enoyl-[acp] + a malonyl-[acp] <=> a cis-delta5-3-oxo-C24:1-[acp] + a holo-[acyl-carrier protein] + CO2 (EC 2.3.1.41; RXN1G-26)
   enzyme: 3-oxoacyl-[acyl-carrier-protein] synthase, KASII (EC 2.3.1.41), encoded by LMRG_01631
   enzyme: 3-oxoacyl-[acyl-carrier-protein] synthase, KASIII (EC 2.3.1.41), encoded by LMRG_01630
- arachidoyl-CoA + a malonyl-[acp] <=> coenzyme A + a 3-oxo-behenoyl-[acp] + CO2 (EC 2.3.1.41; RXN1G-460)
   enzyme: 3-oxoacyl-[acyl-carrier-protein] synthase, KASIII (EC 2.3.1.41), encoded by LMRG_01630
   enzyme: 3-oxoacyl-[acyl-carrier-protein] synthase, KASII (EC 2.3.1.41), encoded by LMRG_01631
